Type: complex
Organism: Homo sapiens

Targets:
- [this complex] up-regulates the quantity of (S)-3-hydroxypalmitoyl-CoA (small molecule) by chemical modification. PMID 30850536
- [this complex] up-regulates the quantity of (S)-3-hydroxytetradecanoyl-CoA (small molecule) by chemical modification. PMID 29551309
- [this complex] up-regulates the quantity of 3-oxopalmitoyl-CoA (small molecule) by chemical modification. PMID 29551309
- [this complex] up-regulates the quantity of 3-oxotetradecanoyl-CoA (small molecule) by chemical modification. PMID 29551309
- [this complex] up-regulates the quantity of NADH(2-) (small molecule) by chemical modification. PMID 29551309
- [this complex] up-regulates the quantity of acetyl-CoA(4-) (small molecule) by chemical modification. PMID 29551309
- [this complex] up-regulates the quantity of butyryl-CoA(4-) (small molecule) by chemical modification. PMID 29551309
- [this complex] up-regulates the quantity of decanoyl-CoA (small molecule) by chemical modification. PMID 29551309
- [this complex] up-regulates the quantity of hexanoyl-CoA(4-) (small molecule) by chemical modification. PMID 29551309
- [this complex] up-regulates the quantity of lauroyl-CoA(4-) (small molecule) by chemical modification. PMID 29551309
- [this complex] up-regulates the quantity of myristoyl-CoA(4-) (small molecule) by chemical modification. PMID 29551309
- [this complex] up-regulates the quantity of octanoyl-CoA (small molecule) by chemical modification. PMID 29551309
- [this complex] down-regulates the quantity of (E)-hexadec-2-enoyl-CoA(4-) (small molecule) by chemical modification. PMID 30850536
- [this complex] down-regulates the quantity of (S)-3-hydroxypalmitoyl-CoA (small molecule) by chemical modification. PMID 29551309
- [this complex] down-regulates the quantity of (S)-3-hydroxytetradecanoyl-CoA (small molecule) by chemical modification. PMID 29551309
- [this complex] down-regulates the quantity of 3-oxodecanoyl-CoA (small molecule) by chemical modification. PMID 29551309
- [this complex] down-regulates the quantity of 3-oxohexanoyl-CoA (small molecule) by chemical modification. PMID 29551309
- [this complex] down-regulates the quantity of 3-oxolauroyl-CoA (small molecule) by chemical modification. PMID 29551309
- [this complex] down-regulates the quantity of 3-oxooctanoyl-CoA (small molecule) by chemical modification. PMID 29551309
- [this complex] down-regulates the quantity of 3-oxopalmitoyl-CoA (small molecule) by chemical modification. PMID 29551309
- [this complex] down-regulates the quantity of 3-oxotetradecanoyl-CoA (small molecule) by chemical modification. PMID 29551309
- [this complex] down-regulates the quantity of NAD(1-) (small molecule) by chemical modification. PMID 29551309
- [this complex] down-regulates the quantity of coenzyme A(4-) (small molecule) by chemical modification. PMID 29551309
- [this complex] down-regulates the quantity of trans-tetradec-2-enoyl-CoA (small molecule) by chemical modification. PMID 29551309
- [this complex] down-regulates the quantity of water (small molecule) by chemical modification. PMID 29551309, PMID 30850536

Regulator: Trifunctional enzyme
Identifier: SIGNOR-C564
Members: HADHA, HADHB